Anisotropine methylbromide Drug Metabolism (SMP0130591, PW132259)

Organism: Homo sapiens
Category: Metabolite Pathway / Metabolic

Description:
Anisotropine methylbromide is a drug that is not metabolized by the human body as determined by current research and biotransformer analysis. Anisotropine methylbromide passes through the liver and is then excreted from the body mainly through the kidney.

Proteins:
Solute carrier organic anion transporter family member 1B1 (SLCO1B1, Q9Y6L6)

Compounds and other labels in the diagram:
Anisotropine Methylbromide; Liver

References:
PMID 29126136, PMID 10358072, PMID 10601278, PMID 10644574